Cell type: Macrophages M2
Species: Homo sapiens
Database: LM22 leukocyte signature matrix

Signature genes expressed highest in this cell type (23):
CCL18, CCL23, SLC15A3, CCL13, CD68, CLEC10A, WNT5B, MS4A6A, NME8, CD209, RENBP, CLEC4A, NPL, GGT5, CD180, FES, CCL14, FRMD4A, CD4, CRYBB1, HRH1, HNMT, AIF1
